bopindolol
Homo sapiens, Comparative Toxicogenomics Database, MeSH C036007

Bopindolol results in decreased activity of protein:
- KCNH2 (PMID 28551711)

Interactions in context:
- bopindolol inhibits the reaction [SLC22A2 protein results in increased uptake of 4-(4-dimethylaminostyryl)-1-methylpyridinium] (PMID 21599003)

Effects on cell and tissue processes:
- bopindolol promotes the reaction [Isradipine results in decreased regulation of blood pressure], in Cardiovascular System (PMID 1352927)
